CD8B (Homo sapiens): relations recorded in Comparative Toxicogenomics Database

CD8B is affected by 1-nitropyrene [PMID 19041380]; 2-palmitoylglycerol [PMID 37199045]; 5-fluorouracil [PMID 15352031]; Manganese [PMID 17175027]; aflatoxin B1 [PMID 30157460]; benzo[a]pyrene [PMID 22316170, 27901495, 30157460]; benzo[e]pyrene [PMID 30157460]; butanal [PMID 26079696]; clothianidin [PMID 31626844]; disodium selenite [PMID 18175754]; manganese(II) chloride [PMID 17175027]; methapyrilene [PMID 30157460]; methcathinone [PMID 22303338]; nickel atom [PMID 24768652, 25583101]; zinc sulfate [PMID 16330358].